Type: synthetic organic

Targets:
1. P2Y12 receptor [P2RY12] (antagonist, selective; pKd 8.7; human; PMID 33427002, 40289379)
2. P2Y12 receptor [P2RY12] (antagonist, selective; pIC50 9.0; human; PMID 26550844)

Ligand: selatogrel